MNXR138005: Acyl-CoA: diacylglycerol acyltransferase (18:1(11Z))

Reaction: 1,2-Diacyl-sn-glycerol (1,2-di-(11Z)-octadecenoyl, 18:1(11Z)/18:1(11Z)) (MNXM145577) + (11Z)-octadecenoyl-coa (MNXM728523) = TG(18:1(11Z)/18:1(11Z)/18:1(11Z)) (MNXM146241) + CoA (MNXM727276)
Not balanced or not checked.

The same reaction in each source database:
- BiGG ACOADAGAT18111Z18111Z18111Z (Acyl-CoA: diacylglycerol acyltransferase (18:1(11Z))): Coenzyme A + Triacylglycerol (18:1(11Z)/18:1(11Z)/18:1(11Z)) = 1,2-Diacyl-sn-glycerol (1,2-di-(11Z)-octadecenoyl, 18:1(11Z)/18:1(11Z)) + (11Z)-octadecenoyl-coa
